A human signalling or metabolic network element (an asterisk marks a variant)

[Definition]
EGF -> EGFR -> JAK1 -> STAT1/3/5

[Steps]
1) EGF activates EGFR.
2) EGFR activates JAK1.
3) JAK1 activates STAT1/3/5 (STAT1, STAT3, STAT5A, STAT5B).

[Genes]
  EGF; epidermal growth factor (GeneID 1950)
  EGFR; epidermal growth factor receptor (GeneID 1956)
  JAK1; Janus kinase 1 (GeneID 3716)
  STAT1; signal transducer and activator of transcription 1 (GeneID 6772)
  STAT3; signal transducer and activator of transcription 3 (GeneID 6774)
  STAT5A; signal transducer and activator of transcription 5A (GeneID 6776)
  STAT5B; signal transducer and activator of transcription 5B (GeneID 6777)

The network described above: EGF-Jak-STAT signaling pathway
KEGG network element N00094, Homo sapiens
Type: Reference

[Network maps]
  Pancreatic cancer (nt06262)
  JAK-STAT signaling (cancer) (nt06219)

[Pathways]
  JAK-STAT signaling pathway (hsa04630)

[References]
  Rane SG and Reddy EP. Janus kinases: components of multiple signaling pathways. Oncogene 19:5662-79 (2000) doi:10.1038/sj.onc.1203925
